Pathway figure: Different concentrations of key effectors of the Hippo and Akt pathways
Paper: Biomechanics and mechanical signaling in the ovary: a systematic review. Jaimin S. Shah, et al. J Assist Reprod Genet. 2018 Jul;35(7):1135-1148. PMC6063820, Fig. 4
Candidate Homo sapiens genes, from OCR of the figure and alias matching: FOXO3, YY1AP1

Caption: Different concentrations of key effectors of the Hippo and Akt pathways. In the quiescent state, the Akt (protein kinase B) pathway can keep forkhead box O3 (FOXO3) unphosphorylated preventing follicular activation. In the Hippo pathway, yes-associated protein (YAP) and transcriptional coactivator with PDZ-binding motif (TAZ) are phosphorylated keeping them from relocating to the nucleus thereby preventing activation. In contrast, in an activated follicle, there will be a higher concentration of phosphorylated FOXO3 causing it to leave the nucleus and enabling follicular activation. In addition, more YAP/TAZ will be in an unphosphorylated state. When the follicle senses mechanical disruption, globular actin (G-actin) is polymerized to filamentous actin (F-actin) which is also associated with follicular activation
